Reaction: ATP + 5-F-dUMP <-> ADP + 5-F-dUDP (SABIO-RK)

Mycobacterium tuberculosis: dTMP kinase (EC 2.7.4.9), tmk (P9WKE1). Source: Thymidylate kinase of Mycobacterium tuberculosis: a chimera sharing properties common to eukaryotic and bacterial enzymes (PMID 11369858).
  5-F-dUMP + ATP => 5-F-dUDP + ADP; recombinant; pH 7.4, 30 °C; Vmax 7.767e-05 mol s^-1 g^-1, Km(5-F-dUMP) 0.00042 M, concentration(5-F-dUMP) 5e-05 to 0.0036 M, concentration(ATP) 0.0005 M